# Bikhaconitine
KEGG compound C08664

Properties
- Formula: C36H51NO11
- Exact mass: 673.3462
- Mol weight: 673.79

Cross-references
- CAS: 6078-26-8
- PubChem: 10857
- KNApSAcK: C00001620
- NIKKAJI: J9.854J
